# ywaE regulon

Organism: Bacillus subtilis subsp. subtilis str. 168
Source: Abasy Atlas

Repressed targets (2):
- tyrS2 (BSU38460), tyrosyl-tRNA synthetase: weak evidence
- ywaE (BSU38450), HTH-type transcriptional regulator YwaE: weak evidence

Regulator gene: BSU38450, transcriptional regulator controlling expression of tyrZ
